Relations of Homo sapiens LINC02167 in Comparative Toxicogenomics Database, through Pathway Commons

LINC02167 is affected by aflatoxin B1 [PMID 30157460]; benzo[e]pyrene [PMID 30157460]; methapyrilene [PMID 30157460].